Pathway: malonyl-CoA biosynthesis
Organism: Bacillus anthracis

Class: Lipid metabolism

Sub-pathway: malonyl-CoA from acetyl-CoA
Step 1 of 1: Acetyl-coenzyme A carboxylase carboxyl transferase subunit alpha, gene accA (BA_4845), UniProt Q81KY9, EC 2.1.3.15
  N(6)-carboxybiotinyl-L-lysyl-[protein] + acetyl-CoA = N(6)-biotinyl-L-lysyl-[protein] + malonyl-CoA [RHEA:54728]
  Location: Cytoplasm
  Evidence for the pathway: by sequence model
Step 1 of 1: Acetyl-coenzyme A carboxylase carboxyl transferase subunit beta, gene accD (BA_4846), UniProt Q81KY8, EC 2.1.3.15
  N(6)-carboxybiotinyl-L-lysyl-[protein] + acetyl-CoA = N(6)-biotinyl-L-lysyl-[protein] + malonyl-CoA [RHEA:54728]
  Cofactors: Zn(2+)
  Location: Cytoplasm
  Function: Component of the acetyl coenzyme A carboxylase (ACC) complex. Biotin carboxylase (BC) catalyzes the carboxylation of biotin on its carrier protein (BCCP) and then the CO(2) group is transferred by the transcarboxylase to acetyl-CoA to form malonyl-CoA.
  Evidence for the pathway: by sequence model
